Organism: Vibrio parahaemolyticus serotype O3:K6 (strain RIMD 2210633)

Sub-pathway: sn-glycerol 3-phosphate from glycerol
Step 1 of 1: Glycerol kinase, gene glpK (VP2386), UniProt Q87M72, EC 2.7.1.30
  glycerol + ATP = sn-glycerol 3-phosphate + ADP + H(+) [RHEA:21644]
  Regulation: Inhibited by fructose 1,6-bisphosphate (FBP).
  Function: Key enzyme in the regulation of glycerol uptake and metabolism. Catalyzes the phosphorylation of glycerol to yield sn-glycerol 3-phosphate.
  Evidence for the pathway: by sequence model

Pathway: glycerol degradation via glycerol kinase pathway (polyol metabolism) in Vibrio parahaemolyticus serotype O3:K6 (strain RIMD 2210633).
